Text mining of the figure suggests these Homo sapiens genes: PTPMT1

Caption: (A) dFOXO is a key element of insulin signaling in Drosophila. The insulin receptor inactivates dFOXO through dPI3K/dAkt. Activation of d4EBP may explain growth inhibition by dFOXO, whereas activation of dInR may provide a novel transcriptionally induced feedback control mechanism for the pathway. (B) Model to explain regulation of growth by a feedback mechanism involving dInR and dFOXO.
Paper: Control of cell number by Drosophila FOXO: downstream and  feedback regulation of the insulin receptor pathway. Oscar Puig, et al. Genes Dev. 2003 Aug 15;17(16):2006-2020. PMC196255, F7a
Pathway figure: Control of cell number by Drosophila FOXO: downstream and  feedback regulation of the insulin receptor pathway
